7-cyano-7-deazaguanine biosynthesis in Escherichia coli O139:H28 (strain E24377A / ETEC)

Class: Purine metabolism

Member: 7-cyano-7-deazaguanine synthase, gene queC (EcE24377A_0480), UniProt A7ZIK2, EC 6.3.4.20
  7-carboxy-7-carbaguanine + NH4(+) + 2 ATP => 7-cyano-7-carbaguanine + 2 AMP + 2 diphosphate + 2 H(+) [RHEA:27982]
  7-carboxy-7-carbaguanine + ATP + H(+) => 7-carboxyadenylyl-7-carbaguanine + diphosphate [RHEA:85175]
  7-carboxyadenylyl-7-carbaguanine + NH4(+) => 7-amido-7-carbaguanine + AMP + 2 H(+) [RHEA:85179]
  7-amido-7-carbaguanine + ATP => 7-iminomethyladenylyl-7-carbaguanine + diphosphate [RHEA:85183]
  7-iminomethyladenylyl-7-carbaguanine => 7-cyano-7-carbaguanine + AMP + H(+) [RHEA:85187]
  Cofactors: Zn(2+)
  Evidence for the pathway: by sequence model
